Caption: The RYR2 channel provides a novel pathway for rapid Zn2+ transport in cardiomyocytes. Schematic illustrating three pathways (one novel) for Zn2+ transport across the cardiac SR membrane. Two Zn2+ transporter protein families, ZIP and ZnT, play an essential role in cardiac Zn2+ homeostasis and mediate a slow-rate transport. In the heart, Zn2+ release through the RYR2 channel, accompanying a robust Ca2+ release triggered by small Ca2+ entry through the L-type Ca2+ channel, could also contribute to global and/or local Zn2+signaling which requires a fast-rate transport. At the local scale, the Zn2+ current flowing through the RYR2 channel might target its intrinsic Zn2+ finger situated within the C-terminal tail of all four RYR2 subunits. In addition, the RYR2 channel (colored gray) might be stimulated by Zn2+ cations emanating from the neighboring RYR2 channel (colored white). Arrows indicate the direction of Zn2+ (red) and Ca2+ (black) mobilization.
Paper: The Cardiac Ryanodine Receptor Provides a Suitable Pathway for the Rapid Transport of Zinc (Zn2+). Jana Gaburjakova, et al. Cells. 2022 Mar;11(5):868. PMC8909583, F8
Pathway figure: Cardiac Ryanodine Receptor Provides a Suitable Pathway for the Rapid Transport of Zinc (Zn2+)
